# Penicillin V (USP)
KEGG drug D05411
Also called: Phenoxymethylpenicillin (INN); V-Cillin (TN)

## Properties
- Formula: C16H18N2O5S
- Exact mass: 350.0936
- Mol weight: 350.39
- Source: Penicillium chrysogenum

## Efficacy
- Antibacterial, Cell wall biosynthesis inhibitor

## Targets
- penicillin binding protein

## Pathways of the targets
- Peptidoglycan biosynthesis (ko00550)

## Class
- Antibacterial
- DG01710  beta-Lactam antibiotic
- DG01713  Penicillin skeleton group
- DG01480  Penicillin
- DG01778  beta-Lactamase sensitive penicillin

## Classification
- Anatomical Therapeutic Chemical (ATC) classification > J ANTIINFECTIVES FOR SYSTEMIC USE > J01 ANTIBACTERIALS FOR SYSTEMIC USE > J01C BETA-LACTAM ANTIBACTERIALS, PENICILLINS > J01CE Beta-lactamase sensitive penicillins > J01CE02 Phenoxymethylpenicillin
- Drug groups > Antibacterial > DG01710  beta-Lactam antibiotic > DG01713  Penicillin skeleton group > DG01480  Penicillin > DG00535  Phenoxymethylpenicillin
- Drug groups > Antibacterial > DG01778  beta-Lactamase sensitive penicillin > DG00535  Phenoxymethylpenicillin
- Antimicrobials > Antibacterials > Cell wall biosynthesis inhibitor, beta-lactam > beta-Lactamase sensitive penicillin

## Comment
- Same as: C08126
- ATC code: J01CE02
- Chemical structure group: DG00535
- Product (DG00535): D00497<US>

## Cross-references
- CAS: 87-08-1
- PubChem: 47207084
- ChEBI: 27446
- PDB-CCD: PNV[PDBj]
- LigandBox: D05411
- NIKKAJI: J9.743H
